Organism: Homo sapiens

Regulation collected from pathway and interaction resources:
1. ARNT (Aryl hydrocarbon receptor nuclear translocator) activates [this gene product] [ACSN, Wang; PMID 10403805, 11566883, 12080085, 12829734, 13130303, 15235127, 15451019, 16716598, 16887934, 1823643, 7539918, 8943284, 9159130, 9278421, 9746763]
2. HIF1A (Hypoxia-inducible factor 1-alpha) activates [this gene product] [ACSN, Wang; PMID 10403805, 11566883, 12080085, 12829734, 13130303, 15235127, 15451019, 16716598, 16887934, 1823643, 7539918, 8943284, 9159130, 9278421, 9746763]
3. ICAM1 (Intercellular adhesion molecule 1) activates [this gene product] [BioGRID, CellTalkDB, Fantom5, HINT, HPMR, HPRD, InnateDB, Ramilowski2015, SPIKE, STRING, UniProt, Wang, connectomeDB2020, iTALK; PMID 10352278, 20187292, 7642561, 14507735, 11279101, 16354667, 12208882, 4062888, 16189514]
4. PRKCD (Protein kinase C delta type) activates [this gene product] [BEL-Large-Corpus, HPRD, PhosphoPoint, PhosphoSite, SIGNOR, Wang, iPTMnet, phosphoELM; PMID 11700305, 12682249, 16301335, 17107954, 18550856, 23823319, 25278023, 29903913, 15212693]
5. ICAM4 (Intercellular adhesion molecule 4) activates [this gene product] [CellTalkDB, Fantom5, HPMR, HPRD, InnateDB, Ramilowski2015, Reactome, SPIKE, STRING, Wang, connectomeDB2020, iTALK; PMID 10846180, 15355350, 16985175, 11, 16189514]
6. ICAM2 (Intercellular adhesion molecule 2) activates [this gene product] [CellTalkDB, Fantom5, HPMR, HPRD, Ramilowski2015, SPIKE, UniProt, Wang, connectomeDB2020, iTALK; PMID 15023143, 9786897, 98, 16189514]
7. C3 (Complement C3) activates [this gene product] [CellTalkDB, Fantom5, HPMR, InnateDB, Ramilowski2015, STRING, Wang, connectomeDB2020, iTALK; PMID 26293614, 4062888, 7679388]
8. CD14 (Monocyte differentiation antigen CD14) acts on [this gene product] [CellTalkDB, HPRD, Reactome, SPIKE; PMID 32196115, 11745332, 16189514]
9. ICAM3 (Intercellular adhesion molecule 3) activates [this gene product] [CellTalkDB, Fantom5, HPMR, HPRD, Ramilowski2015, STRING, UniProt, Wang, connectomeDB2020, iTALK; PMID 15728350, 11353828, 7822326]
10. ICAM5 (Intercellular adhesion molecule 5) activates [this gene product] [CellTalkDB, Fantom5, HPMR, HPRD, Ramilowski2015, Wang, connectomeDB2020, iTALK; PMID 10741396, 8995416, 9]
11. PRKCA (Protein kinase C alpha type) activates [this gene product] [Adhesome, HPRD, NetworKIN, PhosphoPoint, PhosphoSite, RLIMS-P, SIGNOR, Wang, iPTMnet, phosphoELM; PMID 11700305, 12682249, 17570479]
12. PRKCB (Protein kinase C beta type) acts on [this gene product] [HPRD, PhosphoPoint, PhosphoSite, SIGNOR, iPTMnet, phosphoELM; PMID 11700305, 12682249, 23001012]
13. SYK (Tyrosine-protein kinase SYK) acts on [this gene product] [Adhesome, HPRD, PhosphoPoint, SPIKE, Wang; PMID 10961871, 12885943, 17145710]
14. TLN1 (Talin-1) activates [this gene product] [Adhesome, HPRD, SIGNOR, Wang; PMID 12606711, 2150484, 19118207]
15. CD82 (CD82 antigen) activates [this gene product] [HPRD, SPIKE, Wang; PMID 10602019, 16189514]
16. DOK1 (Docking protein 1) inhibits [this gene product] [HPRD, InnateDB, SIGNOR; PMID 12606711, 19118207]
17. HP (Haptoglobin) acts on [this gene product] [CellTalkDB, Cellinker, Fantom5, HPRD, Ramilowski2015, connectomeDB2020, iTALK; PMID 11967116, 8786317]
18. ILK (Scaffold protein ILK) acts on [this gene product] [Adhesome, HPRD, PhosphoPoint, SPIKE, Wang; PMID 9736715, 16189514]
19. PRKCH (Protein kinase C eta type) acts on [this gene product] [HPRD, PhosphoNetworks, PhosphoPoint, PhosphoSite, SIGNOR, iPTMnet, phosphoELM; PMID 11700305, 12682249]
20. PRKCH (PRKCH upstream open reading frame 2) acts on [this gene product] [HPRD, PhosphoNetworks, PhosphoPoint, PhosphoSite, SIGNOR, iPTMnet, phosphoELM; PMID 11700305, 12682249]
21. PTK2 (Focal adhesion kinase 1) acts on [this gene product] [Adhesome, HPRD, PhosphoPoint, SPIKE; PMID 8649427, 16189514]
22. SPI1 (Transcription factor PU.1) activates [this gene product] [SPIKE; PMID 15676205, 7846055]
23. SPON2 (Spondin-2) acts on [this gene product] [CellTalkDB, Fantom5, STRING, connectomeDB2020, iTALK; PMID 32196115, 30869196]
24. APOB (Apolipoprotein B-100) acts on [this gene product] [CellTalkDB, Fantom5, STRING, iTALK; PMID 32196115]
25. CCN1 (CCN family member 1) activates [this gene product] [CellTalkDB, Cellinker, Fantom5, HPMR, Ramilowski2015, STRING, Wang, connectomeDB2020, iTALK; PMID 12036876]
26. CCN2 (CCN family member 2) activates [this gene product] [CellTalkDB, Cellinker, Fantom5, HPMR, Ramilowski2015, STRING, Wang, connectomeDB2020, iTALK; PMID 12736251]
27. CD40LG (CD40 ligand) acts on [this gene product] [CellTalkDB, Fantom5, STRING, iTALK; PMID 24652469]
28. CSK (Tyrosine-protein kinase CSK) activates [this gene product] [Adhesome; PMID 10592173]
29. F10 (Coagulation factor X) acts on [this gene product] [CellTalkDB, Fantom5, STRING, iTALK; PMID 15350525]
30. FCER2 (Low affinity immunoglobulin epsilon Fc receptor) inhibits [this gene product] [HPRD, Wang; PMID 7621072]
31. FGA (Fibrinogen alpha chain) activates [this gene product] [CellTalkDB, Fantom5, HPMR, Ramilowski2015, Reactome, STRING, Wang, connectomeDB2020, iTALK; PMID 4062888]
32. FGB (Fibrinogen beta chain) acts on [this gene product] [CellTalkDB, Fantom5, Ramilowski2015, Reactome, connectomeDB2020, iTALK, talklr; PMID 16601240]
33. FGG (Fibrinogen gamma chain) acts on [this gene product] [CellTalkDB, Fantom5, Ramilowski2015, Reactome, connectomeDB2020, iTALK, talklr; PMID 16601240]
34. GP1BB (Platelet glycoprotein Ib beta chain) acts on [this gene product] [Cellinker; PMID 19286885]
35. GP5 (Platelet glycoprotein V) acts on [this gene product] [Cellinker; PMID 19286885]
36. GP9 (Platelet glycoprotein IX) acts on [this gene product] [Cellinker; PMID 19286885]
37. ITGB1BP1 (Integrin beta-1-binding protein 1) inhibits [this gene product] [SIGNOR; PMID 19118207]
38. JAK2 (Tyrosine-protein kinase JAK2) activates [this gene product] [SIGNOR; PMID 25624455]
39. JAM3 (Junctional adhesion molecule C) acts on [this gene product] [CellTalkDB, InnateDB, Reactome, Wang; PMID 12208882]
40. KNG1 (Kininogen-1) acts on [this gene product] [CellTalkDB, Cellinker, Fantom5, HPRD, Ramilowski2015, STRING, connectomeDB2020, iTALK; PMID 10845911]
41. LCK (Tyrosine-protein kinase Lck) acts on [this gene product] [PhosphoSite, iPTMnet; PMID 22990843]
42. LPA (Apolipoprotein(a)) acts on [this gene product] [CellTalkDB, Fantom5, STRING, iTALK; PMID 16403785]
43. MMP9 (Matrix metalloproteinase-9) acts on [this gene product] [CellTalkDB, Fantom5, STRING, iTALK; PMID 32196115]
44. PLAT (Tissue-type plasminogen activator) acts on [this gene product] [CellTalkDB, Fantom5, STRING, iTALK; PMID 32196115]
45. PLAU (Urokinase-type plasminogen activator) acts on [this gene product] [CellTalkDB, Fantom5, STRING, iTALK; PMID 32196115]
46. PLG (Plasminogen) acts on [this gene product] [CellTalkDB, Fantom5, STRING, iTALK; PMID 32196115]
47. PROC (Vitamin K-dependent protein C) acts on [this gene product] [CellTalkDB, Fantom5, STRING, iTALK; PMID 28408624]
48. PTK2B (Protein-tyrosine kinase 2-beta) acts on [this gene product] [Adhesome, HPRD, PhosphoPoint, Wang; PMID 10961871]
49. S100A8 (Protein S100-A8) acts on [this gene product] [CellTalkDB; PMID 9570563]
50. S100A9 (Protein S100-A9) acts on [this gene product] [CellTalkDB; PMID 9570563]
51. SELPLG (P-selectin glycoprotein ligand 1) acts on [this gene product] [CellTalkDB, Fantom5, STRING, iTALK; PMID 22996336]
52. SRC (Proto-oncogene tyrosine-protein kinase Src) inhibits (majority of sources) or activates [this gene product] [SIGNOR, Wang; PMID 25624455]
53. VCAM1 (Vascular cell adhesion protein 1) activates [this gene product] [CellTalkDB, Fantom5, HPMR, Ramilowski2015, STRING, Wang, connectomeDB2020, iTALK; PMID 10438935]
54. Signalling regulators without a cited paper, each activates [this gene product]: AKT1, CD81, FYN, MST1, MST1R, PDPK1, PRKACA, PRKCQ, PRKD1, RAP1A, RAP1B, RASSF5 [Wang]; PRKCE [HPRD, PhosphoSite, Wang, phosphoELM]
55. Signalling regulators without a cited paper, each inhibits [this gene product]: CAPN1, CAPN2, HSD11B1 [Wang]
56. Signalling regulators without a cited paper, each acts on [this gene product]: PRKCG [HPRD, PhosphoSite, phosphoELM]
57. SPI1 (Transcription factor PU.1) induces transcription of [this gene product] [ARACNe-GTEx, DoRothEA-A, ExTRI, PAZAR, RegNetwork, TFactS, TFe, TRED, TRRUST, DoRothEA confidence A; PMID 10542290, 16735694, 7559529, 7846055, 8670251, 9295016, 9582348]
58. HIF1A (Hypoxia-inducible factor 1-alpha) induces transcription of [this gene product] [ExTRI, GEREDB, RegNetwork, TFactS, TFe, TRED, TRRUST, DoRothEA confidence A; PMID 15235127, 20517715]
59. SP1 (Transcription factor Sp1) induces transcription of [this gene product] [ExTRI, TRRUST, DoRothEA confidence D; PMID 8670251, 9582348]
60. AR (Androgen receptor) regulates transcription of [this gene product] [HTRIdb; PMID 20610535]
61. CUX1 (Homeobox protein cut-like 1) induces transcription of [this gene product] [Pavlidis2021, ReMap, DoRothEA confidence D; PMID 19635798]
62. CUX1 (Protein CASP) induces transcription of [this gene product] [Pavlidis2021, ReMap, DoRothEA confidence D; PMID 19635798]
63. KLF5 (Krueppel-like factor 5) induces transcription of [this gene product] [TRRUST, DoRothEA confidence D; PMID 22632819]
64. POU2F1 (POU domain, class 2, transcription factor 1) represses transcription of [this gene product] [ExTRI, NTNU.Curated; PMID 12144930]
65. RUNX1 (Runt-related transcription factor 1) induces transcription of [this gene product] [PAZAR, ReMap, TRRUST, DoRothEA confidence A; PMID 12855590]
66. Transcription factors without a cited paper, each regulates transcription of [this gene product]: CEBPA [HOCOMOCO, PAZAR, RegNetwork, TRED, DoRothEA confidence A]
67. Transcription factors without a cited paper, each induces transcription of [this gene product]: GABPA [TFactS]
68. Small molecules without a cited paper, each acts on [this gene product]: 444795, 5426, 5865 [CancerDrugsDB]
69. Phosphorylation at Tyr735 by LCK [PhosphoSite]
70. Phosphorylation at Ser745 by PRKCB [HPRD, KEA, PhosphoSite, SIGNOR, phosphoELM; PMID 11700305]; PRKCA [HPRD, KEA, PhosphoSite, phosphoELM; PMID 11700305]; PRKCH [HPRD, KEA, PhosphoNetworks, PhosphoSite, SIGNOR, phosphoELM; PMID 11700305]; PRKCH [HPRD, KEA, PhosphoNetworks, PhosphoSite, SIGNOR, phosphoELM; PMID 11700305]; PRKCD [HPRD, KEA, PhosphoSite, SIGNOR, phosphoELM; PMID 11700305]; PRKCG [HPRD, PhosphoSite, phosphoELM]; PRKCE [HPRD, PhosphoSite, phosphoELM]
71. Phosphorylation at Ser756 by PRKCD [HPRD, KEA, PhosphoSite, phosphoELM; PMID 11700305]; PRKCB [HPRD, PhosphoSite, phosphoELM]; PRKCA [HPRD, PhosphoSite, phosphoELM]; PRKCG [HPRD, PhosphoSite, phosphoELM]; PRKCE [HPRD, PhosphoSite, phosphoELM]
72. Phosphorylation at Thr758 by PRKCD [BEL-Large-Corpus, HPRD, KEA, PhosphoSite, SIGNOR, phosphoELM; PMID 11700305, 12682249, 15212693, 18550856]; PRKCB [HPRD, KEA, PhosphoSite, SIGNOR, phosphoELM; PMID 11700305, 12682249]; PRKCA [HPRD, KEA, PhosphoSite, SIGNOR, phosphoELM; PMID 11700305, 12682249]; PRKCH [HPRD, KEA, PhosphoSite, SIGNOR, phosphoELM; PMID 11700305, 12682249]; PRKCH [HPRD, KEA, PhosphoSite, SIGNOR, phosphoELM; PMID 11700305, 12682249]; PRKCG [HPRD, PhosphoSite, phosphoELM]; PRKCE [HPRD, PhosphoSite, phosphoELM]
73. Phosphorylation at Thr760 by PRKCA [HPRD, KEA, PhosphoSite, RLIMS-P, SIGNOR, phosphoELM; PMID 11700305, 17570479]; PRKCB [HPRD, PhosphoSite, phosphoELM]; PRKCD [HPRD, PhosphoSite, phosphoELM]; PRKCG [HPRD, PhosphoSite, phosphoELM]; PRKCE [HPRD, PhosphoSite, phosphoELM]
74. Binding partners, no direction known: COPS3 [HPRD, Lit-BM-17, SPIKE; PMID 10766246, 16189514]; COPS5 [InnateDB, Lit-BM-17; PMID 10766246]; CYTH1 [HINT, HPRD, InnateDB, Lit-BM-17, SPIKE; PMID 10835351, 17321526, 9765275, 8706128]; CYTH2 [Adhesome, HPRD, InnateDB; PMID 8706128]; EGFR [HINT, Lit-BM-17; PMID 24658140, 25402006]; ESM1 [HPRD, SPIKE; PMID 11544294, 16189514]; FHL2 [Adhesome, HPRD, InnateDB, Lit-BM-17, SPIKE, Wang; PMID 10906324, 16713569]; FLNA [HINT, Wang; PMID 18550856]; ITGAD [Adhesome, HPRD; PMID 8777714]; ITGAL [Adhesome, HINT, InnateDB, Wang; PMID 17785425, 9442085, 26936951]; ITGAM [Adhesome, HINT, HPMR, HPRD, InnateDB, Wang; PMID 18083624, 18209068, 18644795, 20639876, 2454931, 35738398, 35977491, 12736251]; ITGAX [Adhesome, DIP, HINT, HPRD, InnateDB, IntAct; PMID 11937543, 20033057, 7621072, 20679211, 24385486, 26936951]; [this gene product] [HINT, HPRD; PMID 15965234, 17673459, 26936951, 9419363]; NOTCH2NLA [HINT, HuRI, IntAct; PMID 25910212, 25416956, 31515488]; PLAUR [Adhesome, InnateDB, Wang; PMID 10388537, 18644795]; RACK1 [Adhesome, HPRD, InnateDB, Lit-BM-17, SPIKE, Wang; PMID 9442085, 16189514]; RANBP9 [HPRD, IntAct, Lit-BM-17, SPIKE; PMID 14722085]; RDX [Adhesome, DOMINO, HPRD, Lit-BM-17, SPIKE; PMID 17321526]; TLN2 [IntAct, Lit-BM-17; PMID 19234221]; YAP1 [KEGG]

Intercellular roles and location: adhesion, cell adhesion, cell surface, cell surface ligand, extracellular, intracellular, matrix adhesion, plasma membrane, plasma membrane transmembrane, receptor, transmembrane, transmembrane predicted
NetPath pathways: Tumor necrosis factor (TNF) alpha

Target: ITGB2
Identifier: P05107
Protein name: Integrin beta-2